A 85380
Rattus norvegicus, Comparative Toxicogenomics Database, MeSH C104288

Interactions in context:
- A 85380 inhibits the reaction [iodo-alpha-bungarotoxin binds to CHRNA7 protein] (PMID 19448648)
